Biosynthesis of Triceptide (SjiB) note: structure show here was a trypsin digested fragment in  Streptacidiphilus jiangxiensis 

Organism:  Streptacidiphilus jiangxiensis  (NCBI taxon 235985)
Biosynthetic class: ribosomal, RiPP (RiPP type other; Triceptide family (Nat Prod Rep, https://doi.org/10.1039/D3NP00030C); precursor peptide SjiA, core MSASRDSKSRVTEVRSAVSSRPAPVRLAKRGDAAHSLMLSRVLPDNGVSRLDVAGFQSSI)
Locus: NZ_FOAZ01000001.1, positions 92374-102750. Evidence linking the locus to the compound: Heterologous expression [doi:10.1002/anie.202107192]
Annotation: completeness unknown, quality high, entry retired (validation failed).

Compounds
- Triceptide (SjiB) note: structure show here was a trypsin digested fragment: class Macrocyclic; SMILES O=C(N([H])[C@H]1CCC(N)=O)[C@@H](NC(CNC([C@H](C)NC([C@H](C(C)C)NC([C@H](CC(O)=O)NC([C@H](CC(C)C)N)=O)=O)=O)=O)=O)CC2=CC=C([C@H](O)[C@@H](C(N[C@@H](CO)C(N[C@@H]([C@@H](C)CC)C(O)=O)=O)=O)N([H])C1=O)C=C2; structure evidence: MS/MS [doi:10.1002/anie.202107192]

End product (mature natural products) is yet to be discovered

Annotated genes
- SjiA: precursor

Enzyme order: SjiA -> SjiB => Triceptide [doi:10.1002/anie.202107192]

References: doi:10.1002/anie.202107192